Possible Homo sapiens genes, matched automatically to the figure's text: PSPH, SHMT2, PSAT1, PHGDH

Caption: Differentially expressed proteins of the serine metabolic pathway in ovarian cancer. Schematic representation of the serine metabolic pathway that highlights the differentially regulated genes in ovarian cancer (ASCT1; underexpressed, SHMT2; overexpressed, PSPH; overexpressed, PSAT1; overexpressed, PHGDH; overexpressed). Boxplot derived from TGCA expression datasets with tumor (red) and control (gray). * Represents statistical significance of p < 0.05.
Paper: Deregulated Metabolic Pathways in Ovarian Cancer: Cause and Consequence. Roopak Murali, et al. Metabolites. 2023 Apr;13(4). PMC10141515, F6
Pathway figure: Differentially expressed proteins of the serine metabolic pathway in ovarian cancer
